A drug

Properties
  Formula: C187H226N62Na19O103P19S19
  Exact mass: 6620.2117
  Mol weight: 6624.74
  Type: Antisense oligonucleotide

Efficacy
  Antineoplastic, Translation inhibitor

Targets
  TP53 (p53) (mRNA)

Pathways of the targets
  p53 signaling pathway (hsa04115)

This drug is Cenersen sodium (USAN).
KEGG drug D08887

Classification
  Target-based classification of drugs > Not elsewhere classified > Genetic information processing > Transcription factor > TP53 (p53)

Cross-references
  CAS: 872847-66-0
  PubChem: 96025570
